Reaction class: C5a-C6a:C1z+*-*+O6a:C1a+O5a-C1a+O6a
KEGG reaction class RC00923 (atom-type changes at the reaction centre, the different atoms and the matched atoms)

Substrate-product pairs
Acetate / 17alpha-Hydroxyprogesterone
Acetate / 17alpha-Hydroxypregnenolone
Acetate / Precorrin 5

Reactions
Precorrin 6X + Acetate + S-Adenosyl-L-homocysteine <=> Precorrin 5 + S-Adenosyl-L-methionine + H2O (R05219)
17alpha-Hydroxyprogesterone + NADPH + H+ + Oxygen <=> Androstenedione + Acetate + NADP+ + H2O (R08206)
17alpha-Hydroxypregnenolone + [Reduced NADPH---hemoprotein reductase] + Oxygen <=> Dehydroepiandrosterone + Acetate + [Oxidized NADPH---hemoprotein reductase] + H2O (R08517)
17alpha-Hydroxyprogesterone + [Reduced NADPH---hemoprotein reductase] + Oxygen <=> Androstenedione + Acetate + [Oxidized NADPH---hemoprotein reductase] + H2O (R08518)

Orthologs
steroid 17alpha-monooxygenase / 17alpha-hydroxyprogesterone deacetylase [EC:1.14.14.19 1.14.14.32] (K00512)
precorrin-6A synthase [EC:2.1.1.152] (K02228)
